Increased, hyperplasia (mammary gland) leads to Increased, Adenomas/carcinomas (mammary)
Key event relationship 1124, AOP-Wiki
Upstream event: Increased, hyperplasia (mammary gland)
Downstream event: Increased, Adenomas/carcinomas (mammary)

Part of:
- Anti-dopaminergic activity leading to mammary adenomas and carcinomas in the SD rat (AOP 170)